Pathway figure: An Updated Comprehensive Review on Vitamin A and Carotenoids in Breast Cancer: Mechanisms, Genetics, Assessment, Current Evidence, and Future Clinical Implications
Paper: An Updated Comprehensive Review on Vitamin A and Carotenoids in Breast Cancer: Mechanisms, Genetics, Assessment, Current Evidence, and Future Clinical Implications. Jee Ah Kim, et al. Nutrients. 2021 Sep;13(9):3162. PMC8465379, F4
Automatic matches of the figure's words to Homo sapiens gene names (unchecked): ELK1, EGFR, MTOR, BAX

Caption: Breast oncogenesis is mediated by various signaling pathways. When growth factors bind to the receptor tyrosine kinases (RTKs; e.g., EGFR, IGFR, FGFR, and Her-2), the PI3K/Akt/mTOR pathway stimulates cell proliferation and increases cell motility. The Akt protein activates anti-apoptotic proteins, such as Bcl-2, Bcl-xL, and Bad, whereas it inhibits pro-apoptotic proteins, such as Bax, p53, therefore resulting in cell growth by inhibiting apoptosis. Another signaling pathway called the RAS/RAF/MEK/ERK1/2 pathway promotes the expression of transcription factors essential for cell survival and tumorigenesis, including c-Myc, c-Jun, c-Fos, and ELK-1. ERK1/2 activates Iκ-B kinase (IKK), inducing proteasomal degradation of Iκ-B, which is an inhibitory protein bound to NF-κB. The released NF-κB migrates into the nucleus and stimulates an inflammatory response by transcription of IL-6, IL-8, COX-2, and iNOS.
